Relations of Homo sapiens SNORD113-9 in Comparative Toxicogenomics Database, through Pathway Commons

SNORD113-9 is affected by benzo[a]pyrene [PMID 27901495].